Homogentisate (cpd00426) in ModelSEED biochemistry

formula C8H7O4, charge -1, mass 167.0; SMILES O=C([O-])Cc1cc(O)ccc1O; InChIKey IGMNYECMUMZDDF-UHFFFAOYSA-M

Synonyms: (2,5-dihydroxyphenyl)acetate; 2,5-Dihydroxyphenylacetate; 2,5-Dihydroxyphenylacetic acid; 2,5-dihydroxyphenylacetate; Homogentisic acid

KEGG C00544; MetaCyc HOMOGENTISATE; ChEBI 16169; BiGG hgentis

Formed in:
- NADH + O2 + H+ + 4-Hydroxyphenylacetate => H2O + NAD + Homogentisate (rxn01820, EC 1.14.13.18)
- NADH + O2 + H+ + 3-Hydroxyphenylacetate => H2O + NAD + Homogentisate (rxn01821, EC 1.14.13.63)
- NADPH + O2 + H+ + 4-Hydroxyphenylacetate => H2O + NADP + Homogentisate (rxn01822, EC 1.14.13.18)
- NADPH + O2 + H+ + 3-Hydroxyphenylacetate => H2O + NADP + Homogentisate (rxn01823, EC 1.14.13.63)
- O2 + p-hydroxyphenylpyruvate => CO2 + Homogentisate (rxn01827, EC 1.13.11.27)
- NADH + O2 + H+ + 2-Hydroxyphenylacetate => H2O + NAD + Homogentisate (rxn03750, EC 1.14.13.-)
- O2 + H+ + 4-Hydroxyphenylacetate + NADH-P-OR-NOP <=> H2O + Homogentisate + NAD-P-OR-NOP (rxn17078, EC 1.14.13.18)
- O2 + H+ + 3-Hydroxyphenylacetate + NADH-P-OR-NOP <=> H2O + Homogentisate + NAD-P-OR-NOP (rxn17090, EC 1.14.13.63)
- CO2 + PPi + 2-Methyl-6-solanyl-1,4-benzoquinol => ADP + Homogentisate + Solanesyl diphosphate (rxn31734, EC 2.5.1.-)
- Homogentisate [inside] <=> Homogentisate [outside] (rxn31930)
- O2 + 2-Hydroxyphenylacetate + Reduced flavin <=> H2O + H+ + Homogentisate + Flavin (rxn43300)
Consumed in:
- NADPH + O2 + Homogentisate => H2O + NADP + CO2 + Gentisate aldehyde (rxn01824, EC 4.1.1.-)
- O2 + Homogentisate => H+ + 4-Maleylacetoacetate (rxn01825, EC 1.13.11.5)
- O2 + H+ + Homogentisate => H2O + CO2 + Gentisate aldehyde (rxn01826, EC 1.13.12.-)
- H+ + Homogentisate + Phytyl diphosphate => CO2 + PPi + 2-Methyl-6-phytylquinol (rxn07331, EC 2.5.1.-, 2.5.1.115)
- H+ + Homogentisate + Solanesyl diphosphate => CO2 + PPi + 2-Methyl-6-solanyl-1,4-benzoquinol (rxn14085, EC 2.5.1.-, 2.5.1.117)
- H2O + NAD + Homogentisate => NADH + O2 + ADP + 2-Hydroxyphenylacetate (rxn31702, EC 1.14.13.-)
- Homogentisate + Phytyl diphosphate <=> CO2 + PPi + 2-methyl-6-phytyl-1,4-benzoquinone (rxn33007)
- H+ + Geranylgeranyl diphosphate + Homogentisate => CO2 + PPi + 2-methyl-6-geranylgeranyl-1,4-benzoquinol (rxn40446, EC 2.5.1.116)